MNXR182462: 4,4-dimethylzymosterol 4-monooxygenase

Reaction: 3 NAD(P) (MNXM137) + 4beta-methylzymosterol-4alpha-carboxylate (MNXM732410) + 4 H2O (WATER) = 3 NAD(P)H (MNXM162231) + 4,4-dimethyl-5alpha-cholesta-8,24-dien-3beta-ol (MNXM37116) + 3 O2 (MNXM735438)
Not balanced or not checked.
Compounds:
- NAD(P) (MNXM137; metacycM:NAD-P-OR-NOP), C21H25N7O14P2*, charge -1, SMILES [*]O[C@@H]1[C@H](O)[C@@H](COP(=O)([O-])OP(=O)([O-])OC[C@H]2O[C@@H]([N+]3=CC=CC(C(N)=O)=C3)[C@H](O)[C@@H]2O)O[C@H]1N1C=NC2=C(N)N=CN=C21
- 4beta-methylzymosterol-4alpha-carboxylate (MNXM732410; chebi:64925), C29H45O3, charge -1, SMILES CC(C)=CCC[C@@H](C)[C@H]1CC[C@H]2C3=C(CC[C@]12C)[C@@]1(C)CC[C@H](O)[C@@](C)(C(=O)[O-])[C@@H]1CC3
- H2O (WATER; mnx:WATER), H2O, charge 0, SMILES [H]O[H]
- NAD(P)H (MNXM162231; metacycM:NADH-P-OR-NOP), C21H26N7O14P2*, charge -2, SMILES [*]O[C@@H]1[C@H](O)[C@@H](COP(=O)([O-])OP(=O)([O-])OC[C@H]2O[C@@H](N3C=CCC(C(N)=O)=C3)[C@H](O)[C@@H]2O)O[C@H]1N1C=NC2=C1N=CN=C2N
- 4,4-dimethyl-5alpha-cholesta-8,24-dien-3beta-ol (MNXM37116; chebi:18364), C29H48O, charge 0, SMILES CC(C)=CCC[C@@H](C)[C@H]1CC[C@H]2C3=C(CC[C@]12C)[C@@]1(C)CC[C@H](O)C(C)(C)[C@@H]1CC3
- O2 (MNXM735438; chebi:15379), O2, charge 0, SMILES O=O
EC numbers: 1.14.13.72 (Transferred entry: 1.14.18.9)

The same reaction in each source database:
- ModelSEED rxn37757 (4,4-dimethylzymosterol 4-monooxygenase; RXN-13712.c): 3 O2 + 2 H+ + 14-Demethyllanosterol + 3 NADH-P-OR-NOP = 4 H2O + 4alpha-Methylzymosterol-4-carboxylate + 3 NAD-P-OR-NOP
